Taffi2014 - Extension of metabolic reconstruction of Pseudomonas putida KT2440 with aerobic pathway of PCBs degradation (BioModels MODEL1407250000): Glutamate metabolism
Organism: Pseudomonas putida
1 reaction and 1 gene.

reaction | equation | compartment | EC | gene rule | PMID
UAMAS: UDP-N-acetylmuramoyl-L-alanine synthetase | L-Alanine + ATP + UDP-N-acetylmuramate → ADP + H+ + Phosphate + UDP-N-acetylmuramoyl-L-alanine | cytoplasm | 6.3.2.8 | PP_1338 | 12534463